1-(2 (diphenylmethoxy)ethyl)-4-(3-phenylpropyl)piperazine
Rattus norvegicus, Comparative Toxicogenomics Database, MeSH C044630

1-(2 (diphenylmethoxy)ethyl)-4-(3-phenylpropyl)piperazine binds to protein:
- Slc6a3 (PMID 15985715)

Interactions in context:
- Paraquat inhibits the reaction [1-(2 (diphenylmethoxy)ethyl)-4-(3-phenylpropyl)piperazine binds to SLC6A3 protein] (PMID 15985715, 16190885, 17493592)
